Relations of Homo sapiens SPTSSA in Comparative Toxicogenomics Database, through Pathway Commons

SPTSSA is affected by 2,3,7,8-tetrachlorodibenzodioxine [PMID 20106945, 21215274, 33387578]; N(alpha)-methyl-L-tryptophan [PMID 31054353]; all-trans-retinoic acid [PMID 33167477]; benzo[a]pyrene [PMID 32234424]; bisphenol A [PMID 29275510]; butanal [PMID 26079696]; cadmium atom [PMID 35301059, 37325564]; carbamazepine [PMID 25979313]; cisplatin [PMID 27392435]; cobalt dichloride [PMID 19376846, 24386269]; copper(II) sulfate [PMID 19549813]; cyclosporin A [PMID 20106945, 25562108]; dimethylarsinous acid [PMID 23487506]; doxorubicin [PMID 29803840]; ethyl methanesulfonate [PMID 23649840]; formaldehyde [PMID 23649840]; ketoconazole [PMID 36621641]; methyl methanesulfonate [PMID 23649840]; progesterone [PMID 20864642]; resorcinol [PMID 22623647]; silicon dioxide [PMID 25895662]; sodium arsenite [PMID 28595984, 29361514, 34032870]; tert-butyl hydroperoxide [PMID 15336504]; trichostatin A [PMID 28542535]; valproic acid [PMID 28001369].